In adult worms the FGFR EGL-15(5A) targeted for activation by the Klotho KL1 isoform can allow EGL-17 ligand binding
Klotho interferes with a novel FGF-signalling pathway and insulin/Igf-like signalling to improve longevity and stress resistance in Caenorhabditis elegans. Marie-Thérèse Château, et al. Aging (Albany NY). 2010 Sep;2(9):567-581. PMC2984606, F6

In adult worms the FGFR EGL-15(5A) targeted for activation by the Klotho KL1 isoform can allow EGL-17 ligand binding. Under physiological conditions, the Klotho/EGL-15/EGL-17 complex constitutively represses the DAF-2 (Insulin/Igf-like) receptors by a still unknown pathway. Such complexes may induce DAF-16 (FOXO) de-repression and subsequent overexpression of longevity factors, such as antioxidant enzymes. When worms have to cope with a potent stress, the Klotho/EGL-15/EGL-17 complex may directly activate DAF-16 by a DAF-2-independent pathway (dashed line). Such activation mechanism remains to be elucidated.

Text mining of the figure suggests these Caenorhabditis elegans genes: egl-17, egl-15, daf-2, daf-16
